Apigeninidin (cpd05481) in ModelSEED biochemistry

formula C15H10O4, charge 0, mass 253.0; SMILES [O-]c1cc(O)cc2[o+]c(-c3ccc(O)cc3)ccc12; InChIKey ZKMZBAABQFUXFE-UHFFFAOYSA-N

KEGG C08574; MetaCyc CPD-7096

Formed in:
- Apiforol <=> Apigeninidin (rxn04460)
- O2 + 2-Oxoglutarate + Apiforol => 2 H2O + CO2 + Succinate + Apigeninidin (rxn45843)
Consumed in:
- UDP-glucose + Apigeninidin => UDP + H+ + apigeninidin 5-O-glucoside (rxn46819)